ovarian retardation
Key event 2366, AOP-Wiki

Level of organisation: Organ

Part of:
- Emerging OPFRS reproductive outcome pathway (AOP 595, as key event)